EC 2.5.1.62: chlorophyll synthase (BRENDA) (part 1 of 2)
Reaction: chlorophyllide a + phytyl diphosphate = chlorophyll a + diphosphate
Class: Transferases > Transferring alkyl or aryl groups, other than methyl groups > Transferring alkyl or aryl groups, other than methyl groups (only sub-subclass identified to date)
Synonyms: Chl synthase, Chl synthetase, Chl-synthase, Chl-synthetase, ChlG, chlorophyll a synthase, chlorophyll synthase, chlorophyll synthetase, CHS, NtCHLG, synthase, chlorophyll
BRENDA pathways: chlorophyll metabolism
KEGG pathways: Biosynthesis of secondary metabolites; Porphyrin metabolism
MetaCyc pathways: chlorophyll a biosynthesis I; chlorophyll a biosynthesis II; chlorophyll a biosynthesis III; chlorophyll a2 biosynthesis; chlorophyll b2 biosynthesis; chlorophyll cycle

Schmid, H.C.; Rassadina, V.; Oster, U.; Schoch, S.; Rüdiger, W. Pre-loading of chlorophyll synthase with tetraprenyl diphosphate is an obligatory step in chlorophyll biosynthesis (2002), Biol. Chem., 383, 1769-1778.
Organisms: Avena sativa
Protein: recombinant enzyme expressed in Escherichia coli
Reaction and mechanism: chlorophyllide a + phytyl diphosphate = chlorophyll a + diphosphate (ping-pong mechanism)
Substrates and products: chlorophyllide a + tetraprenyl diphosphate -> diphosphate + 3-tetraprenylchlorophyllide a (ping-pong mechanism. Tetraprenyl diphosphate must bind to the enzyme as the first substrate and esterification occurs when the pre-loaded enzyme meets the second substrate)
Variants: D147A (mutant enzyme without activity); D150A (mutant enzyme without activity); D154A (mutant enzyme without activity); N146A (mutant enzyme without activity); R161A (mutant enzyme without activity); R161H (mutant enzyme with 1% activity compared to wild type enzyme); R161K (mutant enzyme with 34% activity compared to wild type enzyme)

Oster, U.; Bauer, C.E.; Rüdiger, W. Characterization of chlorophyll a and bacteriochlorophyll a synthases by heterologous expression in Escherichia coli (1997), J. Biol. Chem., 272, 9671-9676.
Organisms: Synechocystis sp.
Protein: PCC 6803
Substrates and products: chlorophyllide a + geranylgeranyl diphosphate -> geranylgeranylchlorophyllide a + diphosphate (42% of the activity with phythyl diphosphate); chlorophyllide a + phytyl diphosphate -> chlorophyll a + diphosphate (marked preference of phytyl diphosphate as substrate over geranylgeranyl diphosphate); no activity with bacteriochlorophyllide a
Cloning: amplified by the polymerase chain reaction and cloned into T7 RNA polymerase-based expression plasmid, heterologous expression of chlG in Escherichia coli

Rüdiger, W.; Benz, J.; Guthoff.C. Detection and partial characterization of activity of chlorophyll synthetase in etioplast membranes (1980), Eur. J. Biochem., 109, 193-200.
Organisms: Avena sativa
Substrates and products: chlorophyllide a + farnesyl diphosphate -> 3-farnesylchlorophyllide a + diphosphate; chlorophyllide a + geranylgeranyl diphosphate -> geranylgeranylchlorophyllide a + diphosphate; chlorophyllide a + phytyl diphosphate -> chlorophyll a + diphosphate; phytol, farnesyl, geranylgeranniol and its monophosphate derivative are incorporated into chlorophyll only in the presence of ATP

Vezitskii, A.Y.; Lezhneva, L.A.; Scherbakov, R.A.; Rassadina, V.V.; Averina, N.G. Activity of chlorophyll synthetase and chlorophyll b reductase in the chlorophyll-deficient plastome mutant of sunflower (1999), Russ. J. Plant Physiol., 46, 502-506.
Organisms: Helianthus annuus
Protein: L., line 2-24, albina mutant and wild type line 3629
Source tissue: cotyledon (of wild-type line 3629); leaf (white leaf of line 2-24, albino mutant)

Schmid, H.C.; Oster, U.; Kogel, J.; Lenz, S.; Rüdiger, W. Cloning and characterisation of chlorophyll synthase from Avena sativa (2001), Biol. Chem., 382, 903-911.
Organisms: Avena sativa
Metals and ions: Mg2+ required, reconstitutes activity after treatment with EDTA; Mn2+ partially reconstitutes activity after treatment with EDTA; Zn2+ partially reconstitutes activity after treatment with EDTA
Inhibitors (-): diacetyl; N-Phenylmaleimide since the wild-type enzyme and all other Cys-mutants with the exception of the mutant C304A are inhibited, it is concluded that the inhibitor binds to a non-essential Cys residue to abolish activity
Variants: C109A mutant enzyme exhibits nearly no enzymatic activity, N-phenylmaleimide results in an additional decrease of activity; C130A mutant enzyme shows reduced activity and sensitivity to N-phenylmaleimide; C137A mutant enzyme is not impaired in enzymatic activity and shows the same inhibition by N-phenylmaleimide as the wild-type enzyme; C262A mutant enzyme is not impaired in enzymatic activity and shows the same inhibition by N-phenylmaleimide as the wild-type enzyme; C304A as active as the wild-type enzyme, mutant enzyme is not inhibited by N-phenylmaleimide; deletion of the presequence yields a protein with full activity, even further deletion of the N-terminus including amino acid residues 1-87 results in a core protein that is still enzymatically active. Deletion of the 88 N-terminal residues yields a protein without enzymatic activity. At the C-terminus, only one residue H378 can be deleted without loss of activity, while deletion of S77 together with H378, and all shorter sequences show no activity; R151A mutant enzyme with 35% of the activity compared to wild-type enzyme; R161A mutant enzyme without activity; R284A mutant enzyme shows wild-type activity; R91A mutant enzyme without activity
Cloning: expression in Escherichia coli

Lindsten, A.; Welch, C.J.; Schoch, S.; Ryberg, A.; Rüdiger, W.; Sundqvist, C. Chlorophyll synthetase is latent in well preserved prolamellar bodies of etiolated wheat (1990), Physiol. Plant., 80, 277-285.
Organisms: Triticum aestivum
Protein: L. cv. Walde
Substrates and products: chlorophyllide a + geranylgeranyl diphosphate -> geranylgeranylchlorophyllide a + diphosphate
Localisation: etioplast prolamellar body (enzyme is present in an inactive state)
Source tissue: leaf

Lindsten, A.; Wiktorsson, B.; Ryberg, M.; Sundqvist, C. Chlorophyll synthetase activity is relocated from transforming prolamellar bodies to developing thylakoids during irradiation of dark-grown wheat (1993), Physiol. Plant., 88, 29-36.
Organisms: Triticum aestivum
Protein: L. cv. Kosack
Localisation: etioplast prolamellar body (chlorophyll synthetase activity is relocated from transforming prolamellar bodies to developing thylakoids during irradiation of dark-grown Triticum aestivum); thylakoid (chlorophyll synthetase activity is relocated from transforming prolamellar bodies to developing thylakoids during irradiation of dark-grown Triticum aestivum)
Source tissue: leaf

Dogbo, O.; Bardat, F.; Camara, B. Terpenoid metabolism in plastids: activity, localization and substrate specificity of chlorophyll synthetase in Capsicum annuum plastids (1984), Physiol. Veg., 22, 75-82.
Organisms: Capsicum annuum
Substrates and products: chlorophyllide a + farnesyl diphosphate -> 3-farnesylchlorophyllide a + diphosphate; chlorophyllide a + geranylgeranyl diphosphate -> geranylgeranylchlorophyllide a + diphosphate
Localisation: chloroplast envelope; chromoplast membrane
Source tissue: fruit

Kreuz, K.; Kleinig, H. Chlorophyll synthetase in chlorophyll-free chromoplasts (1981), Plant Cell Rep., 1, 40-42.
Organisms: Narcissus pseudonarcissus
Localisation: chromoplast (peripheral membrane protein which releases its product into the membrane)

Hess, W.R.; Blank-Huber, M.; Fieder, B.; Boerner, T.; Ruediger, W. Chlorophyll synthetase and chloroplast tRNAGlu are present in heat-bleached, ribosome-deficient plastids (1992), J. Plant Physiol., 139, 427-430.
Organisms: Avena sativa, Secale cereale
Localisation: plastid (heat-bleached, ribosome-deficient plastids) [Avena sativa, Secale cereale]
Source tissue: leaf (nearly normal or partially reduced activity in bleached leaf tissue compared with green primary leaves) [Avena sativa, Secale cereale]

Helfrich, M.; Ruediger, W. Various metallopheophorbides as substrates for chlorophyll synthetase (1992), Z. Naturforsch. C, 47, 231-238.
Organisms: Triticum aestivum
Substrates and products: pheophorbide a + geranylgeranyl diphosphate -> ? (Mg2+- and Zn2+-complexes are good substrates, the Co2+-, Cu2+- and Ni2+-complexes are neither substrates nor competitive inhibitors)

Helfrich, M.; Schoch, S.; Lempert, U.; Cmiel, E.; Ruediger, W. Chlorophyll synthetase cannot synthesize chlorophyll a' (1994), Eur. J. Biochem., 219, 267-275.
Organisms: Triticum aestivum
Substrates and products: hydrogen bonding or electronic interaction involving the carbomethoxy group is not essential for substrate binding; pheophorbide a + geranylgeranyl diphosphate -> ? (no esterification of synthetic zinc-pheophorbide a derivatives with the stereochemistry of chlorophyllide a)

Ruediger, W.; Bohm, S.; Helfrich, M.; Schulz, S.; Schoch, S. Enzymes of the last steps of chlorophyll biosynthesis: modification of the substrate structure helps to understand the topology of the active centers (2005), Biochemistry, 44, 10864-10872.
Organisms: Avena sativa
Reaction and mechanism: chlorophyllide a + phytyl diphosphate = chlorophyll a + diphosphate (active site structure, substrate binding mechanism)
Natural substrates and products: the esterification of chlorophyllide to chlorophyll is the last step in chlorophyll biosynthesis, pathway overview
Substrates and products: chlorophyllide + phytyl diphosphate -> chlorophyll + diphosphate; esterification of chlorophyllide to chlorophyll, substrate binding mechanism and specificity, enzyme might form a complex with NADPH:protochlorophyllide oxidoreductase which catalyzes the last but one step in the pathway, analysis of enzyme activity with substrate derivatives bearing large, space-filling substituents reveals that the substrates cannot be bound to both enzymes simultaneously, overview; phenylamino-Zn-pheophorbide b + phytyl diphosphate -> ?; Zn-pheophorbide a + phytyl diphosphate -> ?; Zn-pheophorbide b + phytyl diphosphate -> ?
Metals and ions: Mg2+
Localisation: etioplast (inner membrane fraction); membrane
Temperature optimum: 26 °C (assay at)
Application: agriculture (enzyme inhibitors are potential herbicides)

Yaronskaya, E.; Ziemann, V.; Walter, G.; Averina, N.; Boerner, T.; Grimm, B. Metabolic control of the tetrapyrrole biosynthetic pathway for porphyrin distribution in the barley mutant albostrians (2003), Plant J., 35, 512-522.
Organisms: Hordeum vulgare
Protein: cv. Haisa, barley mutant albostrians
Natural substrates and products: chlorophyllide a + phytyl diphosphate -> chlorophyll a + diphosphate; metabolic control of the tetrapyrrole biosynthetic pathway for porphyrin distribution, e.g. by different metabolic feedback loops, bidirectional communication between plastids and nucleus, carotenoid content in leaves, overview
Substrates and products: chlorophyllide + phytyl diphosphate -> chlorophyll + diphosphate
Metals and ions: Mg2+ (required)
Specific activity: wild-type and mutant leaves
Localisation: chloroplast
Source tissue: leaf (etiolated or green leaves); seedling
Variants: barley mutant albostrains show a severe block in chloroplast development as a result of a mutationally induced lack in plastid ribosomes, phenotype: white leaves due to chlorophyll deficiency, analysis of the tetrapyrrole biosynthetic pathway shows that the mutant has reduced activity of Mg-chelatase, Fe-chelatase, and Mg-protoporphyrin IX methyltransferase, several other enzymes involved in the pathway are deregulated, e.g. the chlorophyll synthetase, carotenoid content in leaves, overview
Names used: Chl synthetase; Chl-synthetase

Shcherbakov, R.A.; Shalygo, N.V. Determination of chlorophyll synthetase activity in green tobacco leaves using exogenous Zn-chlorophyllide a (2006), J. Appl. Spectr., 73, 103-106.
Organisms: Nicotiana tabacum
Natural substrates and products: chlorophyllide a + phytyl diphosphate -> chlorophyll a + diphosphate (the enzyme catalyzes the final step of chlorophyll a formation under in leaves of plants)
Substrates and products: chlorophyllide a + phytyl diphosphate -> chlorophyll a + diphosphate (chlorophyllide a possesses a central Mg2+ ion); Zn-chlorophyllide a + phytyl diphosphate -> Zn-chlorophyll a + diphosphate (Zn-chlorophyllide a possesses a central Zn2+ ion instead of Mg2+, can be used as as the substrate for chlorophyll synthetase in briefly illuminated etiolated rye leaves)
Specific activity: spectrophotometric assay method development with Zn-chlorophyllide a as substrate, a method based on the spectral differences between Zn-chlorophyll a and chlorophyll a, overview
Source tissue: leaf (green)
pH optimum: 7.6 (assay at)
Temperature optimum: 27 °C (assay at)

Blomqvist, L.A.; Ryberg, M.; Sundqvist, C. Proteomic analysis of highly purified prolamellar bodies reveals their significance in chloroplast development (2008), Photosynth. Res., 96, 37-50.
Organisms: Triticum aestivum
Protein: cultivar Kosack
Substrates and products: chlorophyllide a + phytyl diphosphate -> chlorophyll a + diphosphate
Localisation: prolamellar body; prothylakoid
Source tissue: leaf (dark-grown leaf)
Molecular weight: 41100 Da

Wu, Z.; Zhang, X.; He, B.; Diao, L.; Sheng, S.; Wang, J.; Guo, X.; Su, N.; Wang, L.; Jiang, L.; Wang, C.; Zhai, H.; Wan, J. A chlorophyll-deficient rice mutant with impaired chlorophyllide esterification in chlorophyll biosynthesis (2007), Plant Physiol., 145, 29-40.
Organisms: Oryza sativa
Protein: A4GUA1 (cultivar Zhenhui 249)
Substrates and products: chlorophyllide a + geranylgeranyl diphosphate -> geranylgeranylchlorophyllide a + diphosphate; chlorophyllide a + phytyl diphosphate -> chlorophyll a + diphosphate
Localisation: chloroplast
Source tissue: leaf
Variants: P198S (the chlorophyll-deficient mutant yellow-green leaf1 (ygl1) with amino acid substitution P198S shows yellow-green leaves in young plants with decreased chlorophyll synthesis, increased level of tetrapyrrole intermediates, and delayed chloroplast development, and exhibits approximately 35.22% and 21.75% esterification of chlorophyllide a with geranylgeranly diphosphate and phytyl diphosphate, respectively, compared to wild type recombinant enzyme)
Names used: Chl synthase

Kim, E.J.; Lee, J.K. Competitive inhibitions of the chlorophyll synthase of Synechocystis sp. strain PCC 6803 by bacteriochlorophyllide a and the bacteriochlorophyll synthase of Rhodobacter sphaeroides by chlorophyllide a (2010), J. Bacteriol., 192, 198-207.
Organisms: Synechocystis sp. PCC 6803
Natural substrates and products: chlorophyllide a + geranylgeranyl diphosphate -> geranylgeranylchlorophyllide a + diphosphate; chlorophyllide a + phytyl diphosphate -> chlorophyll a + diphosphate
Inhibitors (-): bacteriochlorophyllide a (competitive inhibitor, effect is reversed by an increased level of chlroophyllide a, no cell growth of 50 microM)
Ki: 0.3 mM for bacteriochlorophyllide a (in the presence of sufficient geranylgeranyl diphosphate as substrate, lysate mixed into reaction buffer (120 mM potassium acetate, 10 mM magnesium acetate, 50 mM HEPES-KOH, pH 7.6, 14 mM 2-mercaptoethanol, 10% glycerol, and 0.5 mM ATP), 30°C); 1.14 mM for bacteriochlorophyllide a (in the presence of sufficient phytyl diphosphate as substrate, lysate mixed into reaction buffer (120 mM potassium acetate, 10 mM magnesium acetate, 50 mM HEPES-KOH, pH 7.6, 14 mM 2-mercaptoethanol, 10% glycerol, and 0.5 mM ATP), 30°C)
KM: 0.1 mM for geranylgeranyl diphosphate (lysate mixed into reaction buffer (120 mM potassium acetate, 10 mM magnesium acetate, 50 mM HEPES-KOH, pH 7.6, 14 mM 2-mercaptoethanol, 10% glycerol, and 0.5 mM ATP), 30°C); 0.32 mM for phytyl diphosphate (lysate mixed into reaction buffer (120 mM potassium acetate, 10 mM magnesium acetate, 50 mM HEPES-KOH, pH 7.6, 14 mM 2-mercaptoethanol, 10% glycerol, and 0.5 mM ATP), 30°C)
Cloning: PCR-amplification, in T-vector, expression plasmid pRSET-A in Escherichia coli BL21(DE3)/pLysS
Purification: cell harvesting, washing with 10 mM Tris-HCl, pH 8.0, freeze-thaw-cycles, incubated with DNase and 5 mM MgCl2 at room temperature, lysate used for assays
Names used: ChlG; chlorophyll synthase

Janacek, S.H.; Trenkamp, S.; Palmer, B.; Brown, N.J.; Parsley, K.; Stanley, S.; Astley, H.M.; Rolfe, S.A.; Paul Quick, W.; Fernie, A.R.; Hibberd, J.M. Photosynthesis in cells around veins of the C(3) plant Arabidopsis thaliana is important for both the shikimate pathway and leaf senescence as well as contributing to plant fitness (2009), Plant J., 59, 329-343.
Organisms: Arabidopsis thaliana
Protein: enhancer trap line J1511 with yeast transcription factor GAL4-VP16
Natural substrates and products: chlorophyllide a + phytyl diphosphate -> chlorophyll a + diphosphate
Inhibitors (-): hairpin structure in plasmid is tran-activated by the yeast transcription factor that is active in veins of leaves and petiols leads to post-transcriptional silencing of the enzyme by RNA interference
Function: malfunction (gene silencing in vein cells and neighboring cells reduces chlorophyll accumulation around veins by 60-90%, CO2 fixation by minor veins from the xylem stream and the amount of specific metabolites such as soluble sugars associated with carbohydrate metabolism and the shikimate pathway are reduced, the abundance of transcripts encoding components of phosphoenolpyruvate generating pathways are altered, leaf senescence, growth rate, and seed size are reduced)
Source tissue: leaf
Variants: a hair-pin construct is activated in the chlorophyll synthase gene in veins and cells neighboring veins, photosynthesis is reduced in these cells, growth and fitness of the plants are compromised
Cloning: hairpin structure is cloned into Binary plasmid, plants are transformed via Agrobacterium tumefaciens
Names used: chlorophyll synthase

Shalygo, N.; Czarnecki, O.; Peter, E.; Grimm, B. Expression of chlorophyll synthase is also involved in feedback-control of chlorophyll biosynthesis (2009), Plant Mol. Biol., 71, 425-436.
Organisms: Nicotiana tabacum
Protein: CHLG (C3W4Q1), CHLG (C3W4Q2) (CHLG (C3W4Q1): Nicotiana tabacum cv. Samsun NN, transgenic tobacco plants; CHLG (C3W4Q2): Nicotiana tabacum cv. Samsun NN, transgenic tobacco plants)
Natural substrates and products: chlorophyllide a + geranylgeranyl diphosphate -> geranylgeranylchlorophyllide a + diphosphate; chlorophyllide a + phytyl diphosphate -> chlorophyll a + diphosphate
Substrates and products: Zn chlorophyllide a + geranylgeranyl diphosphate -> Zn chlorophyll a + diphosphate; Zn chlorophyllide a + phytyl diphosphate -> Zn chlorophyll a + diphosphate
Specific activity: leaf segments are laid out on buffer-moistened filter paper containing Zn chlorophyllide a for 8 h in the dark, formed product is analyzed by HPLC, overexpression leads to 120-140% chlorophyll synthase activity, expression of the antisense RNA reduces activity to less than 20% and 40%
Function: malfunction (reduced enzyme activity does not result in accumulation of chlorophyllide, it causes reduced 5-aminolevulinic acid formation and Mg chelatase and ferrochelatase activity, growth is retarded, leaves are pale green (20% wild type chlorophyll content), overexpression is correlated with enhanced 5-aminolevulinic acid synthesizing capacity and more chelatase activity, the results point to a feedback control of the biosynthesis pathway, the phenotype is not distinguishable from the wild type); metabolism (enzyme catalyzes the last step in the chlorophyll biosynthetic pathway)
Localisation: chloroplast
Source tissue: leaf
Molecular weight: 40000 Da (calculated)
Cloning: subcloning in the pGEM-T vector, cloning in the pBirAR vector for overexpression or gene silencing, transformation of Nicotiana tabacum leaf discs mediated by Agrobacterium tumefaciens strain GV2260
Names used: chlorophyll synthase; NtCHLG

Zhou, M.; Gong, X.; Ying, W.; Chao, L.; Hong, M.; Wang, L.; Fashui, H. Cerium relieves the inhibition of chlorophyll biosynthesis of maize caused by magnesium deficiency (2011), Biol. Trace Elem. Res., 143, 468-477.
Organisms: Zea mays
Metals and ions: cerium (cerium addition significantly relieves the inhibition of chlorophyll biosynthesis in maize caused by magnesium deficiency and increases chlorophyll content. cerium may partly substitue for magnesium); Magnesium (magnesium deficiency leads to decrease of chlorophyll contents in maize leaves, with concomitant decrease in the expression levels of magnesium chelatase, magnesium-protoporphyrin IX methyltransferase, and chlorophyll synthase. Magnesium deficiency significantly inhibits the transformation from coproporphyrinogen III or protoporphyrin IX to chlorophyll. Cerium addition significantly relieves the inhibition of chlorophyll biosynthesis in maize caused by magnesium deficiency and increases chlorophyll content)
Expression: down-regulated (magnesium deficiency leads to decrease of chlorophyll contents in maize leaves, with concomitant decrease in the expression levels of magnesium chelatase, magnesium-protoporphyrin IX methyltransferase, and chlorophyll synthase)
Application: agriculture (magnesium deficiency leads to decrease of chlorophyll contents in maize leaves, with concomitant decrease in the expression levels of magnesium chelatase, magnesium-protoporphyrin IX methyltransferase, and chlorophyll synthase. Magnesium deficiency significantly inhibits the transformation from coproporphyrinogen III or protoporphyrin IX to chlorophyll. Cerium addition significantly relieves the inhibition of chlorophyll biosynthesis in maize caused by magnesium deficiency and increases chlorophyll content)

Hitchcock, A.; Jackson, P.J.; Chidgey, J.W.; Dickman, M.J.; Hunter, C.N.; Canniffe, D.P. Biosynthesis of chlorophyll a in a purple bacterial phototroph and assembly into a plant chlorophyll-protein complex (2016), ACS Synth. Biol., 5, 948-954.
Organisms: Synechocystis sp. PCC 6803
Protein: chlG (Q55145) (gene chlG)
Substrates and products: chlorophyllide a + phytyl diphosphate -> chlorophyll a + diphosphate (engineered enzyme mutant)
Variants: improvements to photosynthetic efficiency could be achieved by manipulating pigment biosynthetic pathways of photosynthetic organisms in order to increase the spectral coverage for light absorption via development of organisms that can produce both bacteriochlorophylls and chlorophylls, engineering of the bacteriochlorophyll-utilizing anoxygenic phototroph Rhodobacter sphaeroides to make chlorophyll a. Deletion of genes responsible for the bacteriochlorophyll-specific modifications of chlorophyllide and replacement of the native bacteriochlorophyll synthase with a cyanobacterial chlorophyll synthase results in the production of chlorophyll a. Chlorophyll a can be assembled in vivo into the plant water-soluble chlorophyll protein, heterologously produced in Rhodobacter sphaeroides, method optimization, overview
pH optimum: 8 (assay at)
Temperature optimum: 25 °C (assay at)
Cloning: gene chlG, functional recombinant expression of codon-optimizes Synechocystis sp. gene chlG with Synechocystis sp. gene chlP in Rhodobacter sphaeroides lacking genes bchlG and bchlP, mutant subcloning in Escherichia coli strains JM109 and S17-1
Names used: ChlG

Niedzwiedzki, D.M.; Tronina, T.; Liu, H.; Staleva, H.; Komenda, J.; Sobotka, R.; Blankenship, R.E.; Polivka, T. Carotenoid-induced non-photochemical quenching in the cyanobacterial chlorophyll synthase-HliC/D complex (2016), Biochim. Biophys. Acta, 1857, 1430-1439.
Organisms: Synechocystis sp. PCC 6803
Protein: chlG (Q55145) (gene chlG)
Natural substrates and products: chlorophyllide a + geranylgeranyl diphosphate -> geranylgeranylchlorophyllide a + diphosphate; chlorophyllide a + phytyl diphosphate -> chlorophyll a + diphosphate
Substrates and products: ultrafast time-resolved absorption spectroscopy is used to follow chlorophyll a and carotenoid excited-state dynamics in the complex of N-terminally 3xFlag-tagged Chl synthase with high-light inducible proteins, steady-state absorption spectra, overview. Cyanobacterial high-light inducible proteins (Hlips)/the enzyme complex exhibit significant chlorophyll a quenching via energy transfer from the Qy state of Chl a to the S1 state of the carotenoid, kinetics
Function: physiological function (chlorophyll synthase is an important enzyme of the chlorophyll biosynthetic pathway catalyzing attachment of phytol/geranylgeraniol tail to the chlorophyllide molecule)
Cloning: gene chlG, recombinant expression of N-terminally 3xFlag-tagged Chl synthase in an CHS-enzyme-deficient Synechocystis sp. strain
Names used: Chl synthase; ChlG

Kim, E.J.; Kim, H.; Lee, J.K. The photoheterotrophic growth of bacteriochlorophyll synthase-deficient mutant of Rhodobacter sphaeroides is restored by I44F mutant chlorophyll synthase of Synechocystis sp. PCC 6803 (2016), J. Microbiol. Biotechnol., 26, 959-966.
Organisms: Synechocystis sp. PCC 6803
Protein: chlG (Q55145) (gene name chlG)
Natural substrates and products: chlorophyllide a + phytyl diphosphate -> chlorophyll a + diphosphate; chlorophyll synthase has a high degree of substrate specificity
Metals and ions: Mg2+ (required)
KM: 0.09 mM for chlorophyllide a (pH 7.6, 30°C, recombinant wild-type enzyme); 0.11 mM for chlorophyllide a (pH 7.6, 30°C, recombinant enzyme mutant I44F)
Function: evolution (the predicted sequence of ChlG of Synechocystis sp. PCC 6803 is considerably similar (35% identity) to that of Rhodobacter sphaeroides BchG, each enzyme has a high level of substrate specificity to distinguish its own substrate from the other. But the BchG activity of Synechocystis chlorophyll synthase mutant ChlGI44F and the ChlG activity of bacteriochlorophyll synthase mutant BchGF28I suggest that ChlG/EC 2.5.1.62 and BchG/EC 2.5.1.133 are evolutionarily related enzymes); residue I44 is important for the substrate specificities of ChlG
Variants: I44F (naturyll occuring mutant, that also shows bacteriochlorophyl syntase activity, EC 2.5.1.133)
pH optimum: 7.6 (assay at)
Temperature optimum: 30 °C (assay at)
Cloning: gene chlG, recombinant expression of wild-type and mutant enzymes in Escherichia coli strain BL21(DE3), functional recombinant expression of mutant I44F in Rhodobacter sphaeroides photosynthesis-deficient mutant strain BG1 that lacks a functional bchG gene encoding for bacteriochlorophyll synthase, EC 2.5.1.133
Names used: ChlG

Chidgey, J.W.; Linhartova, M.; Komenda, J.; Jackson, P.J.; Dickman, M.J.; Canniffe, D.P.; Konik, P.; Pilny, J.; Hunter, C.N.; Sobotka, R. A cyanobacterial chlorophyll synthase-HliD complex associates with the Ycf39 protein and the YidC/Alb3 insertase (2014), Plant Cell, 26, 1267-1279.
Organisms: Synechocystis sp. PCC 6803
Protein: chlG (Q55145) (gene chlG)
Natural substrates and products: chlorophyllide a + geranylgeranyl diphosphate -> geranylgeranylchlorophyllide a + diphosphate; chlorophyllide a + phytyl diphosphate -> chlorophyll a + diphosphate
Function: metabolism (identification of a link between chlorophyll biosynthesis and the Sec/YidC-dependent cotranslational insertion of nascent photosystem polypeptides into membranes. This close physical linkage coordinates the arrival of pigments and nascent apoproteins to produce photosynthetic pigment protein complexes with minimal risk of accumulating phototoxic unbound chlorophylls); physiological function (the enzymatically active complex of cyanobacterial chlorophyll synthase with the high-light-inducible protein HliD associates with the Ycf39 protein, a putative assembly factor for photosystem II, and the YidC/Alb3 insertase, there is also evidence for the presence of SecY and ribosome subunits in the complex. Protein HliD is apparently required for assembly of FLAG-tagged enzyme ChlG into larger complexes with other proteins such as Ycf39. The ChG-HliD subcomplex contains chlorophyll, chlorophyllide, and carotenoids)
Localisation: chloroplast membrane
Variants: construction of a yidC-Flag/DELTAyidC strain that produces near-native amounts of the C-terminally FLAG-tagged YidC and normal levels of photosynthetic complexes, a very low amount of ChlG coelutes with YidC-FLAG. The HliD-less strain of Synechocystis lacks ChlG subcomplexes and accumulates chlorophyllide. The increased pool of chlorophyllide can be the consequence of lowered ChlG activity but can also arise from a defect in chlorophyll recycling
Temperature optimum: 30 °C (assay at)
Cloning: gene chlG, recombinant expression of N-terminally 3xFlag-tagged Chl synthase in an CHS-enzyme-deficient Synechocystis sp. strain. The cellular level of FLAG-ChlG is lower than of the native ChlG but apparently sufficient to provide chlorophyll for maintaining normal levels of photosynthetic complexes
Purification: recombinant 3xFLAG-tagged enzyme from Synechocystis cells, copurification of FLAG-ChlG and YidC-FLAG, by immunaffinity chromatography and ultrafiltration
Names used: ChlG

Lin, Y.P.; Lee, T.Y.; Tanaka, A.; Charng, Y.Y. Analysis of an Arabidopsis heat-sensitive mutant reveals that chlorophyll synthase is involved in reutilization of chlorophyllide during chlorophyll turnover (2014), Plant J., 80, 14-26.
Organisms: Arabidopsis thaliana
Protein: CHLG (Q38833) (chloroplast isozyme; gene chlG)
Function: malfunction (mutant dlt4-1 is pale green and heat sensitive due to the reduced Chl content. Besides Chl synthase, Lhcb1, a light-harvesting Chl a/b-binding protein, is reduced to about 60% of the wild-type level in chlg-1. The chlG missense mutation is responsible for a light-dependent, heat-induced cotyledon bleaching phenotype. Following heat treatment, mutant chlg-1 but not wild-type seedlings accumulate a substantial level of chlorophyllide a, which results in a surge of phototoxic singlet oxygen. The mutation destabilized the chlorophyll synthase proteins and causes a conditional blockage of esterification of chlorophyllide a after heat stress. Accumulation of chlorophyllide a after heat treatment occurs during recovery in the dark in the light-grown but not the etiolated seedlings, suggesting that the accumulated chlorophyllides were not derived from de novo biosynthesis but from de-esterification of the existing chlorophylls. The triple mutant harboring the ChlG mutant allele and null mutations of chlorophyllase 1 (CLH1) and CLH2 indicates that the known chlorophyllases are not responsible for the accumulation of chlorophyllide a in chlg-1); physiological function (chlorophyll synthase is involved in reutilization of chlorophyllide during chlorophyll turnover)
Localisation: chloroplast

Mork-Jansson, A.; Bue, A.K.; Gargano, D.; Furnes, C.; Reisinger, V.; Arnold, J.; Kmiec, K.; Eichacker, L.A. Lil3 assembles with proteins regulating chlorophyll synthesis in barley (2015), PLoS ONE, 10, e0133145.
Organisms: Hordeum vulgare
Protein: M0WBJ9 (cv. Steffi)
Natural substrates and products: chlorophyllide a + phytyl diphosphate -> chlorophyll a + diphosphate
Substrates and products: chlorophyllide a + geranylgeranyl diphosphate -> geranylgeranylchlorophyllide a + diphosphate
Cofactors: light-harvesting-like potein 3, Lil3, assembles with proteins regulating chlorophyll synthesis in etioplasts from barley, and it participates in the regulation of chlorophyllide a esterification. The protein is involved in the regulation of tetrapyrrol biosynthesis, and plant responses to light-stress. Chlorophyll synthase directly interacts with protochlorophyllide-oxidoreductase (EC 1.3.1.33), and light-harvesting-like potein 3, Lil3. Chlorophyllide- and geranylgeranyl diphosphate-dependent assembly of Lil3. Geranylgeranyl reductase (EC 1.3.1.83) interacts with chlorophyll synthase, protochlorophyllide-oxidoreductase, and with itself, but not with light-harvesting-like potein 3. The high-light-inducible protein HliD is not required by the enzyme CHS
Function: metabolism (light-harvesting-like potein 3, Lil3, participates in the regulation of chlorophyllide a esterification); in the presence of light or chlorophyllide, chlorophyll synthase interacts with protochlorophyllide-oxidoreductase, EC 1.3.1.33, and light-harvesting-like potein 3, Lil3
Localisation: chloroplast membrane (enzyme complex assembly); etioplast
Variants: chlorophyll synthase is fused to the N-terminus of the Cub moiety protein to generate BTC-CHS
Subunits: x * 30000, about, SDS-PAGE
Molecular weight: 30000 Da (x * 30000, about, SDS-PAGE)
Names used: Chl-synthase; CHS